Pathway figure: OBregulatory pathway in L
Paper: The σB-Mediated General Stress Response of Listeria monocytogenes: Life and Death Decision Making in a Pathogen. Duarte N. Guerreiro, et al. Front Microbiol. 2020;11:1505. PMC7358398, F1

Caption: Schematic representation of the oBregulatory pathway in L. monocytogenes. (A) The repeating hexagonal subunits of the stressosome that are composed of two dimers of RsbR, one dimer of RsbS, and two monomers of RsbT (). It is hypothesized that the N-terminal turrets formed by the RsbR dimers detect stress signals, triggering conformational changes that propagate into the STAS domains, initiating the kinase activity of RsbT. This results in the phosphorylation of RsbR Thr209 and Thr175 and RsbS Ser56, which in turn leads to the release of RsbT from the stressosome. (B) Free RsbT interacts with and activates the RsbU phosphatase, which acts on phosphorylated RsbV. Simultaneously, the anti-sigma factor RsbW that binds and prevents σB from interacting with the RNA polymerase (E), releases σB and preferentially interacts with non-phosphorylated RsbV. σB can then interact with RNA polymerase forming the holoenzyme EσB. Once stress is removed, RsbX dephosphorylates the stressosome (except for RsbR Thr175 which remains phosphorylated; ), resulting in the sequestration of RsbT back into the stressosome and inactivating the signal transduction.
